Relations of Homo sapiens NPPA in Comparative Toxicogenomics Database, through Pathway Commons
Pathway Commons computed the links between genes from records about chemicals. Many just mean that two genes share a chemical or a treatment in the cited papers.

NPPA catalyses a step that follows the step catalysed by AGT [PMID 2434734, 2931268, 6257467, 7588239, 8423551, 8583479 and 8 more]; AGTR1 [PMID 2434734, 2931268]; ALB [PMID 1825077, 2434734, 2931268]; CRH [PMID 2434734, 2831029, 2931268, 8888355, 20570051]; CYP11B1 [PMID 2434734, 2931268, 16054388, 19900470, 22172629]; CYP11B2 [PMID 2434734, 2931268, 12525251, 12783697, 15731365, 16043663 and 3 more]; HSD11B1 [PMID 2434734, 2931268, 15877012, 16054388, 16751407, 22178014 and 2 more]; IL1B [PMID 2434734, 2931268, 12548226]; MAPK14 [PMID 2434734, 2931268, 14592955]; NPPB [PMID 2434734, 2931268, 16333235, 20339970]; NR3C1 [PMID 2434734, 2931268, 17716631]; NR3C2 [PMID 2434734, 2931268, 16566900]; OXT [PMID 2434734, 2931268, 16554389]; POMC [PMID 2434734, 2551692, 2831029, 2931268, 3015796, 9881897 and 4 more]; REN [PMID 2434734, 2931268, 18679781]; TBX19 [PMID 2434734, 2931268, 16390921].
NPPA changes the state of MAP2K1; MAP2K2.
NPPA has its expression controlled by F2; IGF2.
NPPA is affected by 12-HETE [PMID 25600587]; 17beta-estradiol [PMID 18692832]; 3',5'-cyclic GMP [PMID 18225537]; 4'-epidoxorubicin [PMID 1831809]; Aflatoxin B2 alpha [PMID 30157460]; CGP 52608 [PMID 28238834]; D-mannitol [PMID 2177369]; EC 3.4.15.1 (peptidyl-dipeptidase A) inhibitor [PMID 1647690]; Manganese [PMID 17175027]; Resveratrol [PMID 17499237, 23224687, 23557933, 25394648, 25394677]; Verapamil [PMID 1457087, 11996326]; all-trans-retinoic acid [PMID 30416051]; atenolol [PMID 12866806]; atrazine [PMID 22378314]; benzo[a]pyrene [PMID 27901495]; bisphenol A [PMID 27809950, 31830493, 37611474]; bisphenol F [PMID 34023961]; carvedilol [PMID 1378157]; cilazapril monohydrate [PMID 1457087]; cocaine [PMID 11377647]; copper(II) sulfate [PMID 19549813]; cortisol [PMID 7473517]; doxorubicin [PMID 1531780, 10618415, 11466716, 11724646, 16766856, 21920376 and 6 more]; enalapril [PMID 8112904, 12019275]; felodipine [PMID 9264493].
NPPA is affected by fulvestrant [PMID 32415908]; furosemide [PMID 2146706]; glycerol [PMID 2177369]; indometacin [PMID 1421905]; irbesartan [PMID 12035877]; isoprenaline [PMID 8077211, 9043801, 9559417, 10888249, 10997724, 11299230 and 13 more]; labetalol [PMID 2524958]; lisinopril dihydrate [PMID 8393685]; manganese(II) chloride [PMID 17175027]; naloxone [PMID 11311734]; omapatrilat [PMID 11762555]; phenylephrine [PMID 2847676, 10642269, 11754973, 12435817, 12729799, 20067472]; progesterone [PMID 18692832, 20726854]; prostaglandin E1 [PMID 10506854]; spironolactone [PMID 9595286, 11300427]; tunicamycin [PMID 22378314]; urethane [PMID 28818685]; valproic acid [PMID 29154799].
NPPA is in a complex with RORA.